Text mining of the figure suggests these Homo sapiens genes: TLR4, NOD2, MYD88, TLR9, TRAF6, IL18, IRF7, IRF3, CGAS

Caption: Pattern Recognition ReceptorsThe anti-adenoviral immune response is triggered by recognition of pathogen-associated molecular patterns (PAMPs) by PRRs. PAMPs are adenoviral capsid proteins or viral nucleic acids. PRR activation induces a signaling cascade that culminates in transcription factor (i.e., NF-κB, IRF3, IRF7)-mediated expression of type I interferons (IFNs), proinflammatory cytokines, and chemokines. Prior to viral entry, Toll-like receptor 4 (TLR4) recognizes the adenoviral capsid and blood coagulation factors complexed with the viral particle (in the murine system). After viral entry and viral uncoating within endosomes, TLR9 recognizes viral dsDNA. NOD-like receptors (NLRs) such as NOD2 and NALP3 recognize cytosolic dsDNA to activate the inflammasome. RIG-1 like receptors (RLRs) recognize cytosolic viral RNAs, including RNAs converted from cytosolic DNA through polymerase III, to induce type I IFNs. Cytosolic DNA is also recognized by the cyclic GMP-AMP synthase/stimulator of IFN genes (cGAS/STING) pathway to activate the NF-κB/IRF3/IRF7 signaling pathway.
Paper: Immunology of Adenoviral Vectors in Cancer Therapy. Amanda Rosewell Shaw, et al. Mol Ther Methods Clin Dev. 2019 Dec 13;15:418-429. PMC6909129, Figure 1
Pathway figure: Pattern Recognition ReceptorsThe anti-adenoviral immune response is triggered by recognition of pathogen-associated molecular patterns (PAMPs) by PRRs
